Methylthioadenosine (MTA) metabolic pathway
Preventative oral methylthioadenosine is anti-inflammatory and reduces DSS-induced colitis in mice. Nancy M. Benight, et al. Am J Physiol Gastrointest Liver Physiol. 2012 Jul 1;303(1):G71-G82. PMC3404577, Fig. 1

Methylthioadenosine (MTA) metabolic pathway. MTA can be created from two pathways, both requiring S-adenosylmethionine (SAM) as a precursor. First, SAM can spontaneously degrade to form MTA. The second pathway is through the use of decarboxylated SAM (dcSAM) in polyamine synthesis. dcSAM is required for the formation of spermidine from putrescine and spermine from spermidine. Each reaction generates MTA as a by-product. MTA is then metabolized via a series of enzymatic reactions in the methionine (Met) salvage pathway to form additional Met. SAH, S-adenosylhomocysteine.
